DPH1 (DPH1 homolog (S. cerevisiae))
Signalling relations curated in SPIKE. Organism: Homo sapiens.

- Interacts with: RBM8A (IP) [PMID 16189514]